Target: CIC
Organism: Homo sapiens
Identifier: Q96RK0
Protein name: Protein capicua homolog

Regulation collected from pathway and interaction resources:
RPS6KA3 (Ribosomal protein S6 kinase alpha-3) inhibits CIC [HPRD, NetworKIN, PhosphoSite, SIGNOR, iPTMnet, phosphoELM; PMID 17570479, 30737375, 21087211]
RPS6KA1 (Ribosomal protein S6 kinase alpha-1) inhibits CIC [HPRD, PhosphoSite, SIGNOR, iPTMnet, phosphoELM; PMID 33103082, 21087211]
CDK2 (Cyclin-dependent kinase 2) acts on CIC [HPRD, NetworKIN, PhosphoSite, iPTMnet, phosphoELM; PMID 17570479]
MAPK1 (Mitogen-activated protein kinase 1) inhibits CIC [HPRD, PhosphoSite, SIGNOR, iPTMnet, phosphoELM; PMID 21087211]
MAPK3 (Mitogen-activated protein kinase 3) inhibits CIC [HPRD, PhosphoSite, SIGNOR, iPTMnet, phosphoELM; PMID 21087211]
SP1 (Transcription factor Sp1) induces transcription of CIC [ExTRI, ReMap, TRRUST, DoRothEA confidence B; PMID 18706393, 18795892, 23370576]
SREBF1 (Sterol regulatory element-binding protein 1) induces transcription of CIC [ExTRI, NTNU.Curated, ReMap, TRRUST, DoRothEA confidence B; PMID 17350599, 18795892, 21820077]
PPARG (Peroxisome proliferator-activated receptor gamma) induces transcription of CIC [ExTRI, NTNU.Curated; PMID 22249025, 23370576]
PPARA (Peroxisome proliferator-activated receptor alpha) induces transcription of CIC [ExTRI, NTNU.Curated; PMID 22249025]
Small molecules without a cited paper, each acts on CIC: 11707110, 42611257 [CancerDrugsDB]
Phosphorylation at Ser173 by RPS6KA1 [HPRD, PhosphoSite, SIGNOR, phosphoELM; PMID 21087211]; RPS6KA3 [HPRD, PhosphoSite, SIGNOR, phosphoELM; PMID 21087211]
Phosphorylation at Ser301 by RPS6KA1 [PhosphoSite]
Phosphorylation at Thr583 by CDK2 [HPRD, PhosphoSite, phosphoELM]
Phosphorylation at Ser585 by CDK2 [PhosphoSite]
Phosphorylation at Ser1389 by MAPK3 [PhosphoSite]; MAPK1 [PhosphoSite]
Phosphorylation at Ser1409 by MAPK3 [HPRD, PhosphoSite, SIGNOR, phosphoELM; PMID 21087211]; MAPK1 [HPRD, PhosphoSite, SIGNOR, phosphoELM; PMID 21087211]
Binding partners, no direction known: ATXN1 [HINT, HPRD, IntAct, SPIKE; PMID 17190598, 18337722, 23512657, 24155902, 33961781, 16713569, 28514442]; CPAP [HPRD, Lit-BM-17, SPIKE; PMID 16713569]; GABPB1 [HPRD, SPIKE; PMID 16713569]; GTPBP3 [HPRD, SPIKE; PMID 16713569]; NFYC [SPIKE; PMID 20936779]; PICK1 [HPRD, SPIKE; PMID 16713569]; POLR1H [HPRD, SPIKE; PMID 16713569]; PYCR2 [HPRD, SPIKE; PMID 16713569]; SEC62 [HPRD, SPIKE; PMID 16713569]; SETD2 [HPRD, Lit-BM-17, SPIKE; PMID 16713569]; TRIM22 [HPRD, SPIKE; PMID 16713569]

Intercellular roles and location: intracellular
NetPath pathways: Thymic stromal lymphopoietin (TSLP)